EC 2.7.7.39: glycerol-3-phosphate cytidylyltransferase

Reaction catalysed:
- sn-glycerol 3-phosphate + CTP + H(+) = CDP-glycerol + diphosphate
Other names: CDP-glycerol diphosphorylase; CDP-glycerol pyrophosphorylase
Comments:
- Involved in the biosynthesis of teichoic acid linkage units in bacterial cell walls.
Class: Transferases (EC 2.-.-.-) > Transferring phosphorus-containing groups (EC 2.7.-.-) > Nucleotidyltransferases (EC 2.7.7.-)
Rhea reactions: sn-glycerol 3-phosphate + CTP + H(+) = CDP-glycerol + diphosphate (RHEA:13361)
Pathways recorded on its proteins:
- Cell wall biogenesis; poly(ribitol phosphate) teichoic acid biosynthesis (2)
- Cell wall biogenesis; poly(glucopyranosyl N-acetylgalactosamine 1-phosphate) teichoic acid biosynthesis (1)
- Cell wall biogenesis; poly(glycerol phosphate) teichoic acid biosynthesis (1)

Swiss-Prot proteins (3 in 3 organisms):
- Bacillus spizizenii (strain ATCC 23059 / NRRL B-14472 / W23) (Bacillus subtilis subsp. spizizenii): tarD (Q8RKI6)
- Bacillus subtilis (strain 168): tagD (P27623)
- Staphylococcus aureus (strain NCTC 8325 / PS 47): tarD (Q2G2X2)
